MNXR185701: reaction in the MetaNetX namespace

Reaction: but-3-enenitrile + elemental sulfur + sulfate = (Z)-N-(sulfonatooxy)prop-2-enimidothioate
Not balanced or not checked.
Compounds:
- but-3-enenitrile (MNXM117386; chebi:183063), C4H5N, charge 0, SMILES C=CCC#N
- elemental sulfur (MNXM2820; chebi:33403)
- sulfate (MNXM58; chebi:16189), O4S, charge -2, SMILES O=S(=O)([O-])[O-]
- (Z)-N-(sulfonatooxy)prop-2-enimidothioate (MNXM14349; chebi:183062), C4H5NO4S2, charge -2, SMILES C=CC/C([S-])=N/OS(=O)(=O)[O-]

The same reaction in each source database:
- ModelSEED rxn44397: 2-propenyl-thiohydroximate-O-sulfate = Sulfate + H+ + Elemental-Sulfur + 3-butenylnitrile
